Malathion: biotransformation pathway (enviPath, EAWAG-SOIL)

The degradation of malathion in soil under aerobic and anaerobic conditions was examined in three studies. The soils used were a loam, a silty clay, two silty loams, a sand and a sandy loam. The primary route of degradation is microbially mediated, as an examination using sterile soils yielded no significant degradation of malathion. Under aerobic conditions, the predominant pathway of malathion degradation is hydrolysis of the ester bond to the monocarboxylic acid (max. 25%) and subsequently to the dicarboxylic acid (max. 62%). Following this malathion rapidly degrades to carbon dioxide (50-67 % AR after 92-162 days), along with bound residues although malic and lactic acid were detected, along with small amounts (< 10 %) of glycolic acid, succinic acid and tartaric acid. In one study low levels (< 10 %) of methylated esters of the monocarboxylic acids and dicarboxylic acids were formed but these were subsequently found to be artefacts of the extraction procedure. Malaoxon was detected in one study at trace levels, however it was at its maximum level (1%) at 0 hours, indicating it was probably introduced as a contaminant in the radiolabelled material applied to the soil. Under anaerobic conditions, malathion in soil follows essentially the same degradation pathway. Malathion on the soil surface is insensitive to photodegradation.